Reaction: S-adenosyl-L-homocysteine + menaquinol-10 + H(+) = S-adenosyl-L-methionine + 2-demethylmenaquinol-10
Mass and charge balanced.
Compounds:
- S-adenosyl-L-homocysteine (MNXM1102167; chebi:57856), C14H20N6O5S, charge 0, SMILES NC1=NC=NC2=C1N=CN2[C@@H]1O[C@H](CSCC[C@H]([NH3+])C(=O)[O-])[C@@H](O)[C@H]1O
- menaquinol-10 (MNXM12229; chebi:84544), C61H90O2, charge 0, SMILES CC(C)=CCC/C(C)=C/CC/C(C)=C/CC/C(C)=C/CC/C(C)=C/CC/C(C)=C/CC/C(C)=C/CC/C(C)=C/CC/C(C)=C/CC/C(C)=C/CC1=C(C)C(O)=C2C=CC=CC2=C1O
- H(+) (MNXM1; mnx:PROTON), H, charge 1, SMILES [H+]
- S-adenosyl-L-methionine (MNXM1363767; chebi:59789), C15H23N6O5S, charge 1, SMILES C[S+](CC[C@H]([NH3+])C(=O)[O-])C[C@H]1O[C@@H](N2C=NC3=C2N=CN=C3N)[C@H](O)[C@@H]1O
- 2-demethylmenaquinol-10 (MNXM8523; chebi:84546), C60H88O2, charge 0, SMILES CC(C)=CCC/C(C)=C/CC/C(C)=C/CC/C(C)=C/CC/C(C)=C/CC/C(C)=C/CC/C(C)=C/CC/C(C)=C/CC/C(C)=C/CC/C(C)=C/CC1=CC(O)=C2C=CC=CC2=C1O

The same reaction in each source database:
- MetaCyc: S-adenosyl-L-methionine + demethylmenaquinol-10 => H+ + menaquinol-10 + S-adenosyl-L-homocysteine
- Rhea: 2-demethylmenaquinol-10 + S-adenosyl-L-methionine = menaquinol-10 + S-adenosyl-L-homocysteine + H(+)
- ModelSEED: S-Adenosyl-L-methionine + DMKH2-10 = S-Adenosyl-homocysteine + H+ + MKH2-10

Names: RXN-9361.c; demethylmenaquinone methyltransferase
EC numbers: 2.1.1.163 (demethylmenaquinone methyltransferase)
Source identifiers: MetaCyc RXN-9361, Rhea 44784, ModelSEED rxn25518
MetaNetX MNXR122777
